Molybdopterin biosynthesis in Escherichia coli O7:K1 (strain IAI39 / ExPEC)

Class: Cofactor biosynthesis

Member: GTP 3',8-cyclase, gene moaA (ECIAI39_0757), UniProt B7NNL1, EC 4.1.99.22
  GTP + AH2 + S-adenosyl-L-methionine = (8S)-3',8-cyclo-7,8-dihydroguanosine 5'-triphosphate + 5'-deoxyadenosine + L-methionine + A + H(+) [RHEA:49576]
  Cofactors: [4Fe-4S] cluster
  Function: Catalyzes the cyclization of GTP to (8S)-3',8-cyclo-7,8-dihydroguanosine 5'-triphosphate.
  Evidence for the pathway: by sequence model
Member: Cyclic pyranopterin monophosphate synthase, gene moaC (ECIAI39_0759), UniProt B7NNL3, EC 4.6.1.17
  (8S)-3',8-cyclo-7,8-dihydroguanosine 5'-triphosphate = cyclic pyranopterin phosphate + diphosphate [RHEA:49580]
  Function: Catalyzes the conversion of (8S)-3',8-cyclo-7,8-dihydroguanosine 5'-triphosphate to cyclic pyranopterin monophosphate (cPMP).
  Evidence for the pathway: by sequence model
